SCN4A
Type: protein
Organism: Homo sapiens
Identifier: P35499
Protein name: Sodium channel protein type 4 subunit alpha

Curated causal relations that act on it:
- TNF (Tumor necrosis factor) up-regulates the activity of SCN4A (indirect).
  Evidence (PMID 26112872; Mus musculus, cerebral cortical neuron): TNF-α increases Na(+) currents by accelerating the channel activation as well as increasing the expression of VGSCs in a mechanism dependent upon NF-κB and p38 MAPK signal pathways in CNS neurons. TNF-α increased Na(+) currents by accelerating the activation of VGSCs. The threshold for action potential (AP) was decreased and firing rate were increased. VGSCs were up-regulated at both the mRNA and protein levels.
- TNF (Tumor necrosis factor) increases the expression of SCN4A by transcriptional regulation (indirect).
  Evidence (PMID 26112872; Mus musculus, cerebral cortical neuron): TNF-α increases Na(+) currents by accelerating the channel activation as well as increasing the expression of VGSCs in a mechanism dependent upon NF-κB and p38 MAPK signal pathways in CNS neurons. TNF-α increased Na(+) currents by accelerating the activation of VGSCs. VGSCs were up-regulated at both the mRNA and protein levels.
- FGF11 (Fibroblast growth factor 11) down-regulates the activity of SCN4A by binding.
  Evidence (PMID 20679355; Homo sapiens, skeletal muscle): Sodium channel fast inactivation is modulated by alpha subunit interaction with a family of cytoplasmic proteins termed fibroblast growth factor homologous factors (FHFs). In this paper, we report that all A-type FHFs exert rapid onset long-term inactivation on Nav1.6 and other sodium channels.
- FGF12 (Fibroblast growth factor 12) down-regulates the activity of SCN4A by binding.
  Evidence (PMID 20679355; Homo sapiens): Sodium channel fast inactivation is modulated by alpha subunit interaction with a family of cytoplasmic proteins termed fibroblast growth factor homologous factors (FHFs). In this paper, we report that all A-type FHFs exert rapid onset long-term inactivation on Nav1.6 and other sodium channels.
- FGF13 (Fibroblast growth factor 13) down-regulates the activity of SCN4A by binding.
  Evidence (PMID 20679355; Homo sapiens, skeletal muscle): Sodium channel fast inactivation is modulated by alpha subunit interaction with a family of cytoplasmic proteins termed fibroblast growth factor homologous factors (FHFs). In this paper, we report that all A-type FHFs exert rapid onset long-term inactivation on Nav1.6 and other sodium channels.
- FGF14 (Fibroblast growth factor 14) down-regulates the activity of SCN4A by binding.
  Evidence (PMID 20679355; Homo sapiens, skeletal muscle): Sodium channel fast inactivation is modulated by alpha subunit interaction with a family of cytoplasmic proteins termed fibroblast growth factor homologous factors (FHFs). In this paper, we report that all A-type FHFs exert rapid onset long-term inactivation on Nav1.6 and other sodium channels.
- IL10 (Interleukin-10) represses the expression of SCN4A by transcriptional regulation (indirect).
  Evidence (PMID 23357618; Rattus norvegicus): Interleukin-10 down-regulates voltage gated sodium channels in rat dorsal root ganglion neurons. Consistent with the electrophysiological results, real-time PCR and western blot revealed that IL-10 (200 pg/ml) down-regulated VGSCs in both mRNA and protein levels and reversed the up-regulation of VGSCs by TNF-α.
- NEDD4L (E3 ubiquitin-protein ligase NEDD4-like) destabilizes SCN4A by ubiquitination.
  Evidence (PMID 23778145; Mus musculus, neuron): The control of Nav density at the cell membrane is crucial to ensuring normal neuronal excitability. Navs are subject to posttranslational modifications that may influence their cell membrane availability. Ubiquitylation is a key process that orchestrates the internalization and subsequent degradation or recycling of Navs. This is accomplished by ubiquitin protein ligases, such as NEDD4-2 (neuronal precursor cell expressed developmentally downregulated-4 type 2).